Left side:
- L-histidine [L-histidine zwitterion] (inside): CHEBI:57595; formula C6H9N3O2, charge 0; SMILES [NH3+][C@@H](Cc1c[nH]cn1)C(=O)[O-]
- Na(+) [sodium(1+)] (inside): CHEBI:29101; formula Na, charge 1; SMILES [Na+]
Right side:
- L-histidine [L-histidine zwitterion] (outside): CHEBI:57595; formula C6H9N3O2, charge 0; SMILES [NH3+][C@@H](Cc1c[nH]cn1)C(=O)[O-]
- Na(+) [sodium(1+)] (outside): CHEBI:29101; formula Na, charge 1; SMILES [Na+]
Reaction SMILES (left to right): [NH3+][C@@H](CC1=CNC=N1)C(=O)[O-].[Na+]>>[NH3+][C@@H](CC1=CNC=N1)C(=O)[O-].[Na+]
Status: approved, transport across a membrane, chemically balanced.

Enzymes curated in Swiss-Prot (16 proteins, 9 organisms):
- Homo sapiens (Human): SLC38A4, Sodium-coupled neutral amino acid transporter 4 (Q969I6; physiological direction right-to-left; experimental; PMID:11414754, PMID:33928121); SLC38A2, Sodium-coupled neutral amino acid symporter 2 (Q96QD8; physiological direction right-to-left; by similarity); SLC38A1, Sodium-coupled neutral amino acid symporter 1 (Q9H2H9; physiological direction right-to-left; by similarity)
- Mus musculus (Mouse): Slc38a2, Sodium-coupled neutral amino acid symporter 2 (Q8CFE6; physiological direction right-to-left; by similarity); Slc38a1, Sodium-coupled neutral amino acid symporter 1 (Q8K2P7; physiological direction right-to-left; experimental; PMID:11325958); Slc38a4, Sodium-coupled neutral amino acid transporter 4 (Q8R1S9; physiological direction right-to-left; experimental; PMID:12537539)
- Rattus norvegicus (Rat): Slc38a4, Sodium-coupled neutral amino acid transporter 4 (Q9EQ25; physiological direction right-to-left; experimental; PMID:11118514); Slc38a2, Sodium-coupled neutral amino acid symporter 2 (Q9JHE5; physiological direction right-to-left; experimental; PMID:10747860, PMID:10859363); Slc38a1, Sodium-coupled neutral amino acid symporter 1 (Q9JM15; physiological direction right-to-left; experimental; PMID:11692272, PMID:11756489, PMID:12684517)
- Bos taurus (Bovine): SLC38A2, Sodium-coupled neutral amino acid symporter 2 (A2VE31; physiological direction right-to-left; by similarity)
- Danio rerio (Zebrafish) (Brachydanio rerio): slc38a2, Sodium-coupled neutral amino acid symporter 2 (Q5SPB1; physiological direction right-to-left; by similarity)
- Gallus gallus (Chicken): SLC38A2, Sodium-coupled neutral amino acid symporter 2 (Q5F468; physiological direction right-to-left; by similarity)
- Pan paniscus (Pygmy chimpanzee) (Bonobo): SLC38A2, Sodium-coupled neutral amino acid symporter 2 (A1YG32; physiological direction right-to-left; by similarity)
- Pongo abelii (Sumatran orangutan) (Pongo pygmaeus abelii): SLC38A1, Sodium-coupled neutral amino acid symporter 1 (Q5R443; physiological direction right-to-left; by similarity); SLC38A4, Sodium-coupled neutral amino acid transporter 4 (Q5RE87; physiological direction right-to-left; by similarity)
- Xenopus tropicalis (Western clawed frog) (Silurana tropicalis): slc38a2, Sodium-coupled neutral amino acid symporter 2 (Q5XH90; physiological direction right-to-left; by similarity)

Literature: PMID:11118514, PMID:33928121, PMID:11414754, PMID:12684517

These participants make up RHEA:71583: L-histidine(in) + Na(+)(in) = L-histidine(out) + Na(+)(out)
